Curated chemical-gene interactions, Comparative Toxicogenomics Database
Organism: organism not stated

The compound results in decreased activity of protein:
- SLC18A2 (PMID 30870235)

Compound: deutetrabenazine (MeSH C000609690)
